A compound

## Properties
- Sequence: Leu Val Gln Pro Arg Gly Ser Arg Asn Gly Pro Gly Pro Trp Gln Gly Gly Arg Arg Lys Phe Arg Arg Gln Arg Pro Arg Leu Ser His Lys Gly Pro Met Pro Phe
- Type: Peptide
- Organism: Homo sapiens

## Classification
- Bioactive peptides > Non-endocrine glands secretion peptides > Gut peptide

This compound is Apelin-36.
KEGG compound C15856

## Cross-references
- PubChem: 47205176
- ChEBI: 80132
- NIKKAJI: J2.795.040J
